4-oxalomesaconate keto---enol-isomerase
KEGG reaction R07839

Equation
(1E)-4-Oxobut-1-ene-1,2,4-tricarboxylate <=> (1E,3E)-4-Hydroxybuta-1,3-diene-1,2,4-tricarboxylate

Compounds
* (1E,3E)-4-Hydroxybuta-1,3-diene-1,2,4-tricarboxylate (C04324, C7H6O7)
* (1E)-4-Oxobut-1-ene-1,2,4-tricarboxylate (C04434, C7H6O7)

Substrate-product pairs
* (1E,3E)-4-Hydroxybuta-1,3-diene-1,2,4-tricarboxylate / (1E)-4-Oxobut-1-ene-1,2,4-tricarboxylate (RC02426)

Pathways
* Benzoate degradation (map00362)
* Metabolic pathways (map01100)
* Microbial metabolism in diverse environments (map01120)

Enzymes
* 5.3.3.17 trans-2,3-dihydro-3-hydroxyanthranilate isomerase (EC 5.3.2.8)

Orthologs
* 4-oxalomesaconate tautomerase (galD, K16514)

Cross-references
* RHEA: 28934
